Pathway figure: Mechanism of progesterone actions
Paper: Progesterone Actions During Central Nervous System Development. Juan Carlos González-Orozco, et al. Front Neurosci. 2019;13:503. PMC6533804, F2

Caption: Mechanism of progesterone actions. Progesterone exerts its effects on its target cells through two central pathways, namely the classical and non-classical ones. In the classical pathway, progesterone binds to its intracellular receptor (PR), activating such a transcription factor which dimerizes and translocates to the nucleus. There, it binds to specific DNA sequences, called progesterone response elements (PRE), which are mainly located in the gene promoter regions, thus regulating their expression. In contrast, the non-classical pathway involves the PR ligand-independent activation by membrane-associated kinases and the activation of multiple G protein-coupled membrane receptors of progesterone (mPRs), which in turn activates pathways related to cAMP-dependent protein kinase A (PKA), Ca2+-dependent protein kinase C (PKC), PI3K/Akt and ERK/MAPK. Furthermore, the non-classical action of progesterone includes the modulation of the γ-aminobutyric acid type A (GABA-A) receptors following its conversion into allopregnanolone.
